2,2',3,4,4',5',6-heptabromodiphenyl ether
Mus musculus, Comparative Toxicogenomics Database, MeSH C483839

Interactions in context:
- 2,2',3,4,4',5',6-heptabromodiphenyl ether inhibits the reaction [Tetrachlorodibenzodioxin results in increased activity of CYP1A1 protein] (PMID 16601081)
